Model for the role of Sit4 in the cell cycle arrest imposed by K
The Yeast Elongator Histone Acetylase Requires Sit4-dependent Dephosphorylation for Toxin-Target Capacity. Daniel Jablonowski, et al. Mol Biol Cell. 2004 Mar;15(3):1459-1469. PMC363168, F8

Model for the role of Sit4 in the cell cycle arrest imposed by K. lactis zymocin's γ-toxin subunit. In the absence of γ-toxin (A), the SSD1-v pathway () and Sit4-dependent dephosphorylation of the toxin-target (TOT) substrate () activate a key cell cycle regulator (□) required for processes preSTART. In the presence of γ-toxin (B), the critical protein can be sequestered and inactivated in combination with Sit4's dephosphorylated TOT substrate (•) to induce the G1 arrest (Tot+), irrespective of whether the alternative, Sit4-dispensable SSD1-v pathway would be sufficient. Failure to dephosphorylate TOT (C) no longer permits inactivation of the crucial regulator and causes sit4Δ cells to resist γ-toxicity (Tot-) at the expense of being G1 cell cycle delayed. The as yet elusive Elongator-specific kinase is marked by?.

Possible Homo sapiens genes, matched automatically to the figure's text: GNAO1, GNAT2, GNAT1, GNAT3, GNAZ, GNAI2, GNAI3, GNAI1
